Organism: Pseudomonas aeruginosa PAO1
Source: PAMDB

Proteins
gluconokinase gluconate kinase (PA2321)

Metabolites
Hydrogen ion; ATP; ADP; D-gluconate; D-gluconate 6-phosphate

Pathway: D-gluconate degradation (GLUCONSUPER-PWY)